Relations of Homo sapiens MANEA in Comparative Toxicogenomics Database, through Pathway Commons

MANEA is affected by (-)-epigallocatechin 3-gallate [PMID 22079256]; 17beta-estradiol [PMID 19167446, 20106945]; 2,3,7,8-tetrachlorodibenzodioxine [PMID 21570461, 22574217]; 4,4'-sulfonyldiphenol [PMID 31601247]; N(alpha)-methyl-L-tryptophan [PMID 31054353]; Resveratrol [PMID 19167446]; Vincristine [PMID 23649840]; aflatoxin B1 [PMID 27153756]; aflatoxin M1 [PMID 30928695]; aristolochic acid A [PMID 33212167]; atrazine [PMID 22378314]; benzo[a]pyrene [PMID 32234424]; butanal [PMID 26079696]; clorgyline [PMID 19691856]; copper(II) sulfate [PMID 19549813]; coumestrol [PMID 19167446]; cyclosporin A [PMID 20106945]; dicrotophos [PMID 28302478]; doxorubicin [PMID 29803840]; formaldehyde [PMID 23649840]; hydrogen peroxide [PMID 20044591]; methyl methanesulfonate [PMID 23649840]; methylmercury chloride [PMID 28001369]; nickel atom [PMID 25583101]; paracetamol [PMID 29067470].
MANEA is affected by perfluorononanoic acid [PMID 32588087]; perfluorooctane-1-sulfonic acid [PMID 27153767]; potassium chromate [PMID 22079256]; quercetin [PMID 21632981]; sunitinib [PMID 31533062]; valproic acid [PMID 23179753].